ROLE OF ANGIOTENSIN AT2 RECEPTORS IN NATRIURESIS: INTRARENAL MECHANISMS AND THERAPEUTIC POTENTIAL
ROLE OF ANGIOTENSIN AT2 RECEPTORS IN NATRIURESIS: INTRARENAL MECHANISMS AND THERAPEUTIC POTENTIAL. Robert M. Carey, et al. Clin Exp Pharmacol Physiol. ;40(8):527-534. PMC4011555, F1

A. Schematic representation of the major intracellular signaling pathway of AT2Rs. MAP = mitogen-activated protein; ERK = extracellular-regulated kinase; AT1R = angiotensin type-1 receptor. B. Schematic representation of the most important extracellular signaling pathway of AT2Rs: the autacrine/paracrine bradykinin (BK)- nitric oxide (NO)-cyclic GMP (cGMP) cascade. Recent studies also suggest that NO and cGMP may function as signaling molecules intracellularly in nuclei and mitochondria. Ang II = angiotensin II; HMW = high molecular weight; GTP = guanosine triphosphate; sGC = soluble guanylyl cyclase.
